An enzyme

Reaction:
* 3 3'-(hydroxy)phthioceranyl-2'-palmitoyl(stearoyl)-2-O-sulfo-alpha,alpha-trehalose = 3,6,6'-tris-(hydroxy)phthioceranyl-2-palmitoyl(stearoyl)-2'-sulfo-alpha-alpha-trehalose + 2 2'-palmitoyl/stearoyl-2-O-sulfo-alpha,alpha-trehalose

Reactions in KEGG:
* 3 3'-(Hydroxy)phthioceranyl-2'-palmitoyl(stearoyl)-2-O-sulfo-alpha,alpha-trehalose <=> 3,6,6'-Tris-(hydroxy)phthioceranyl-2-palmitoyl(stearoyl)-2'-sulfo-alpha,alpha-trehalose + 2 2'-Palmitoyl/stearoyl-2-O-sulfo-alpha,alpha-trehalose (R12348)

Substrates:
* 3'-(hydroxy)phthioceranyl-2'-palmitoyl(stearoyl)-2-O-sulfo-alpha,alpha-trehalose

Products:
* 3,6,6'-tris-(hydroxy)phthioceranyl-2-palmitoyl(stearoyl)-2'-sulfo-alpha-alpha-trehalose; 2'-palmitoyl/stearoyl-2-O-sulfo-alpha,alpha-trehalose

This enzyme is 3'-(hydroxy)phthioceranyl-2'-palmitoyl(stearoyl)-2-O-sulfo-trehalose (hydroxy)phthioceranyltransferase.
EC 2.3.1.284
Class: Transferases > Acyltransferases > Transferring groups other than aminoacyl groups
Systematic name: 3'-(hydroxy)phthioceranyl-2'-palmitoyl(stearoyl)-2-O-sulfo-alpha,alpha-trehalose:3'-(hydroxy)phthioceranyl-2'-palmitoyl(stearoyl)-2-O-sulfo-alpha,alpha-trehalose 6,6'-di(hydroxy)phthioceranyltransferase
Also called: chp1 (gene name)

Comment:
* The enzyme, present in mycobacteria, catalyses the ultimate step in the biosynthesis of mycobacterial sulfolipids. It catalyses two successive transfers of a (hydroxy)phthioceranyl group from two diacylated intermediates to third diacylated intermediate, generating the tetraacylated sulfolipid.

Orthologs:
* 3'-(hydroxy)phthioceranyl-2'-palmitoyl(stearoyl)-2-O-sulfo-trehalose (hydroxy)phthioceranyltransferase (chp1, K23416)

History:
* EC 2.3.1.284 created 2019

References:
* Seeliger JC et al. Elucidation and chemical modulation of sulfolipid-1 biosynthesis in Mycobacterium tuberculosis. J Biol Chem 287:7990-8000 (2012) PMID:22194604
